Compound: 1-Acyl-2-oleoyl-sn-glycero-3-phosphocholine
KEGG compound C01282

## Properties
- Formula: C27H52NO8PR

## Reactions
- 1-Acyl-2-oleoyl-sn-glycero-3-phosphocholine + NAD+ <=> 1-Acyl-2-linoleoyl-sn-glycero-3-phosphocholine + NADH + H+ (R03475)
- 1-Acyl-2-oleoyl-sn-glycero-3-phosphocholine + Oxygen + NADH + H+ <=> 1-Acyl-2-[(S)-12-hydroxyoleoyl]-sn-glycero-3-phosphocholine + NAD+ + H2O (R03476)
- 1-Acyl-2-oleoyl-sn-glycero-3-phosphocholine + 2 Ferrocytochrome b5 + Oxygen + 2 H+ <=> 1-Acyl-2-[(12R)-12-hydroxyoleoyl]-sn-glycero-3-phosphocholine + 2 Ferricytochrome b5 + H2O (R11002, EC 1.14.18.4)

## Classification
- Lipids > GP  Glycerophospholipids > GP01 Glycerophosphocholines > GP0101 Diacylglycerophosphocholines

## Comment
- Generic compound in reaction hierarchy

## Cross-references
- PubChem: 4501
- ChEBI: 17848 58293
